hsa-miR-7845-5p
Mus musculus, miRTarBase

Content: experimentally tested microRNA to target interactions; genes are those of the organism named

Weak evidence from HITS-CLIP聽, PMID 24038734 (1):
Tnfrsf10b
